MMADHC (Homo sapiens): relations recorded in Comparative Toxicogenomics Database
Pathway Commons computed the links between genes from records about chemicals. Many just mean that two genes share a chemical or a treatment in the cited papers.

MMADHC has its state changed by AQP7 [PMID 11972053, 32406909]; AQP9 [PMID 11972053, 19341753, 32406909]; AS3MT [PMID 28537708, 32406909]; CTSL [PMID 23968587, 32406909]; GSTO1 [PMID 16930657, 32406909]; PNP [PMID 12928150, 19248796, 32406909]; SLCO1B1 [PMID 16479312, 32406909].
MMADHC is affected by Arsenic [PMID 25304211]; Delta(9)-tetrahydrocannabinol [PMID 29691375, 32103029]; Lactic Acid [PMID 30851411]; N(alpha)-methyl-L-tryptophan [PMID 31054353]; Resveratrol [PMID 23557933]; aflatoxin M1 [PMID 30928695]; arsenite(3-) [PMID 32406909]; benzo[a]pyrene [PMID 27901495]; cadmium atom [PMID 35301059]; chloropicrin [PMID 26352163]; dicrotophos [PMID 28302478]; disodium selenite [PMID 18175754]; paracetamol [PMID 25704631]; potassium dichromate [PMID 23718831]; tunicamycin [PMID 22378314]; valproic acid [PMID 29154799].
MMADHC is in a complex with G3BP1.